mucin-15
KEGG ortholog K22019
Symbol: MUC15

[Functional classification]
- KEGG Orthology (KO) > Brite Hierarchies > Protein families: genetic information processing > Membrane trafficking
- Membrane trafficking > Others > Mucins > Membrane bound mucins

[Genes in model organisms]
- Homo sapiens (human): MUC15
- Mus musculus (house mouse): Muc15
- Rattus norvegicus (rat): Muc15
- Danio rerio (zebrafish): si:ch211-98n17.5

[References]
- Pallesen LT et al. Isolation and characterization of MUC15, a novel cell membrane-associated mucin. Eur J Biochem 269:2755-63 (2002) doi:10.1046/j.1432-1033.2002.02949.x
